Ortholog: ribonuclease VapB27/40
KEGG ortholog K28273
Symbol: vapB27_40
